Organism: Saccharomyces cerevisiae S288C
EC: 1.11.1.24
Location: Nucleus. Chromosome, telomere (Potential)
General function: Posttranslational modification, protein turnover, chaperones
Specific function: Has a role in telomere silencing, which is the repression of chromatin structure which leads to a stop in the transcription of nearby genes. Also has a role in the regulation of telomere length. Acts as an alkyl-hydroperoxide reductase in the nucleus during post-diauxic growth. Preferentially reduces alkyl-hydroperoxides rather than hydrogen preoxide. Acts as an antioxidant necessary for stationary phase survival

## Gene Ontology
Function: antioxidant activity; catalytic activity; oxidoreductase activity
Process: cellular process; cellular homeostasis; cell redox homeostasis

## References
PMID 9755194, PMID 9169870, PMID 17322287, PMID 10681558, PMID 12730197, PMID 14562095, PMID 14562106, PMID 12925864, PMID 16511121, PMID 18407956, PMID 16245326

Protein: Peroxiredoxin DOT5 (DOT5, YIL010W, UniProt P40553); also called Disrupter of telomere silencing protein 5, Nuclear thiol peroxidase, nTPx, Thioredoxin reductase